MNXR172445: (+)-6a-hydroxymaackiain 3-O-methyltransferase

Reaction: (+)-6a-Hydroxymaackiain + (S)-S-adenosyl-L-methionine = S-adenosyl-L-homocysteine + (+)-pisatin
Not balanced or not checked.
Compounds:
- (+)-6a-Hydroxymaackiain (MNXM1099915; sabiorkM:30472)
- (S)-S-adenosyl-L-methionine (MNXM1363766; chebi:142094), C15H23N6O5S, charge 1, SMILES C[S@@+](CC[C@H]([NH3+])C(=O)[O-])C[C@H]1O[C@@H](N2C=NC3=C2N=CN=C3N)[C@H](O)[C@@H]1O
- S-adenosyl-L-homocysteine (MNXM1102167; chebi:57856), C14H20N6O5S, charge 0, SMILES NC1=NC=NC2=C1N=CN2[C@@H]1O[C@H](CSCC[C@H]([NH3+])C(=O)[O-])[C@@H](O)[C@H]1O
- (+)-pisatin (MNXM741714; chebi:67347), C17H14O6, charge 0, SMILES COC1=CC2=C(C=C1)[C@H]1OC3=C(C=C4OCOC4=C3)[C@@]1(O)CO2
EC numbers: 2.1.1.270 ((+)-6a-hydroxymaackiain 3-O-methyltransferase)

The same reaction in each source database:
- SABIO-RK 14605: S-Adenosyl-L-methionine + (+)-6a-Hydroxymaackiain = S-Adenosyl-L-homocysteine + Pisatin
